Reaction class: C1a-C1x:*-N1y:C1z-C1z; C1a-C1y:*+*-N1y+O2x:C1z-C1z; C1x-C1y:*-O1a:C1z+C2y-C1z+C2y
KEGG reaction class RC01990 (atom-type changes at the reaction centre, the different atoms and the matched atoms)

## Substrate-product pairs
* ent-Kaurene / Veatchine

## Reactions
* ent-Kaurene <=> Veatchine (R06196)
